# protein Flattop
KEGG ortholog K25396
Symbol: CFAP126

## Functional classification
KEGG Orthology (KO) > Brite Hierarchies > Protein families: signaling and cellular processes > Cilium and associated proteins
Cilium and associated proteins > Primary cilia and associated proteins > Other primary cilia associated proteins

## Genes in model organisms
Homo sapiens (human): CFAP126
Mus musculus (house mouse): Cfap126
Drosophila melanogaster (fruit fly): CG3062
Rattus norvegicus (rat): Cfap126
Danio rerio (zebrafish): cfap126

## References
Gegg M et al. Flattop regulates basal body docking and positioning in mono- and multiciliated cells. Elife 3:e03842 (2014) doi:10.7554/eLife.03842
